L-threonine degradation via oxydo-reductase pathway in Enterobacter sp. (strain 638)

Class: Amino-acid degradation

Sub-pathway: glycine from L-threonine
Step 1 of 2: L-threonine 3-dehydrogenase, gene tdh (Ent638_0119), UniProt A4W529, EC 1.1.1.103
  L-threonine + NAD(+) = (2S)-2-amino-3-oxobutanoate + NADH + H(+) [RHEA:13161]
  Cofactors: Zn(2+)
  Location: Cytoplasm
  Evidence for the pathway: by sequence model
